CHP2 (calcineurin B homologous protein 2)
Signalling relations curated in SPIKE. Organism: Homo sapiens.

Interacts with: SLC9A1 [PMID 16710297]